A biochemical reaction

Equation:
Acyl phosphate + H2O <=> Carboxylate + Orthophosphate

Compounds:
  H2O (C00001, H2O)
  Orthophosphate (C00009, H3PO4)
  Carboxylate (C00060, CO2R)
  Acyl phosphate (C02133, CH2O5PR)

Substrate-product pairs:
  Carboxylate / Acyl phosphate (RC00043)

The reaction described above: acyl phosphate phosphohydrolase
KEGG reaction R00539

Enzymes:
  acylphosphatase (EC 3.6.1.7)

Comment:
  general reaction

Cross-references:
  RHEA: 14968
